Organism: Hahella chejuensis KCTC 2396
Source: RegPrecise 3
Regulator type: Transcription factor
Regulation mode: repressor
Size: 4 genes in 1 operons
Method: comparative genomics reconstruction; positions are relative to the first gene's start codon

Regulated operons:
Operon hutI-hutG2-hutU-hutH
  Sites: AAATTTGTATATACATTCAA at -291 (score 5.6); TTAAATGTATATACATTTAT at -47 (score 5.5)
  hutI (HCH_04169): Imidazolonepropionase (EC 3.5.2.7)
  hutG2 (HCH_04170): Formiminoglutamase (EC 3.5.3.8)
  hutU (HCH_04171): Urocanate hydratase (EC 4.2.1.49)
  hutH (HCH_04172): Histidine ammonia-lyase (EC 4.3.1.3)

Regulon: HutC regulon
Biological process: Histidine utilization
Effector: cis-Urocanic acid
Regulator family: GntR/Others
Regulator locus tag: HCH_04168
Regulog: HutC - Oceanospirillales/Alteromonadales
